Reaction: Protein = L-Alanyl-tRNA
Not balanced or not checked.

The same reaction in each source database:
- ModelSEED: Protein = L-Alanyl-tRNA

Names: R00165

Source identifiers: ModelSEED rxn05783
MetaNetX MNXR146871
